Candidate Homo sapiens genes, from OCR of the figure and alias matching: CCDC88C, NUAK1, SEMA3A, NODAL

Caption: Triangulating the genomic basis of parameterised nodal η, γ, and cognitive ability PGSs. (a) The spatial distribution of genes previously highlighted by the literature as being predictive of structural connectivity (Wainberg et al., 2024). (b) For each participant, two PLSs are conducted, using RNA-sequencing genomic data from the left hemisphere of the Allen Human Brain Atlas (AHBA) as predictors of parameterised nodal wiring costs or values, respectively, constrained to the left hemisphere. In total, 10,000 permutations generate a null distribution for each gene’s ability to predict parameterised nodal wiring costs and values, respectively. (c) For each parameter, each matrix has dimensions 2,153 (number of participants) x 12,431 (number of genes). Three matrices are presented for each parameter, each representing a PLS component. Using the first component for each parameter, representing the principal axis of genetic variation linked to parameterised nodal wiring costs or values, we identified genes with a permutedp-value (pcorr) of less than .05 for at least one participant. We then averaged PLS loadings across all participants for the first component for each parameter, yielding two 12,431 x 1 matrices, and extracted the loadings associated with genes withpcorr< .05. The resultant list of genes associated with parameterised nodal wiring costs or values across at least one participant were then ranked by descending PLS loading and submitted to an ordered pathway enrichment analysis. Short nucleotide polymorphisms (SNPs) from the cognitive ability polygenic scores are ranked by decreasing contributions (absolute β). (d) To compare the genomic bases of the three lists, comparative gene ontology analysis is performed using g:Profiler, significant atp< .01. Parameterised nodal wiring value and cognitive ability converge on gene ontologies describing synaptic, peripheral, and membrane-bound cell development. Parameterised nodal wiring costs also share the same cluster, but not nodes, and, therefore, make an independent contribution. Cognitive ability PGSs only converge with parameterised nodal wiring value, the greatest converge of which is in cell development. The size of each node represents the number of genes in that ontology. Each node represents a distinct pathway, where node size is proportional to gene set size. The blue lines (edges) connecting clusters represent the degree of overlap of genes between distinct pathways, determined using the gene set similarity coefficient. In our case, we used an edge cutoff threshold of .5, where .375 represents the densest network and 1 represents the sparsest. Overlap will be greater within clusters than between clusters. An example of strong inter-cluster connectivity is the relationship between GO:0030594, representing neurotransmitter activity, and GO:0007268, representing chemical synaptic transmission, with a similarity coefficient of .54. The weakest inter-cluster relationship and, therefore, smallest overlap is between GO:0098916, representing anterograde trans-synaptic signalling, and GO:0098793, representing the pre-synapse, with a similarity coefficient of .38
Paper: Brain wiring economics, network organisation and population-level genomics. Alicja Monaghan, et al. Imaging Neurosci (Camb). 2025;3(NA). PMC12319759, F7
Pathway figure: Triangulating the genomic basis of parameterised nodal η, G, and cognitive ability PGSs
